A KEGG ortholog group

[Pathways]
Mitophagy - animal (map04137)
Apoptosis - fly (map04214)

[Functional classification]
KEGG Orthology (KO) > Brite Hierarchies > Protein families: genetic information processing > Mitochondrial biogenesis
KEGG Orthology (KO) > Brite Hierarchies > Protein families: signaling and cellular processes > GTP-binding proteins
Mitochondrial biogenesis > Mitochondrial protein import machinery > Endoplasmic reticulum membrane and cytosol > Other ER-memrane and cytosol factors
Mitochondrial biogenesis > Mitochondrial quality control factors > Mitochondrial dynamics > Morphogenesis factors
GTP-binding proteins > Small (monomeric) G-proteins > Rho Family > Miro

Name of this ortholog: mitochondrial Rho GTPase 1
KEGG ortholog K07870
Symbol: RHOT1, ARHT1
EC: 3.6.5.-

[Genes in model organisms]
Homo sapiens (human): RHOT1
Mus musculus (house mouse): Rhot1
Drosophila melanogaster (fruit fly): Miro
Caenorhabditis elegans (nematode): miro-1
Saccharomyces cerevisiae (budding yeast): GEM1
Arabidopsis thaliana (thale cress): MIRO3, MIRO2, MIRO1
Rattus norvegicus (rat): Rhot1
Danio rerio (zebrafish): rhot1a, rhot1b
Schizosaccharomyces pombe (fission yeast): gem1
Oryza sativa japonica (Japanese rice): 4334534

[References]
Fransson A et al. Atypical Rho GTPases have roles in mitochondrial homeostasis and apoptosis. J Biol Chem 278:6495-502 (2003) doi:10.1074/jbc.M208609200
